Organism: Saccharomyces cerevisiae S288C
EC: 1.1.1.95, 1.1.1.399
General function: Involved in oxidoreductase activity, acting on the CH-OH group of donors, NAD or NADP as acceptor
Specific function: 3-phospho-D-glycerate + NAD(+) = 3- phosphonooxypyruvate + NADH

## Reactions
3-Phosphoglyceric acid + NAD => NADH + hydron + Phosphohydroxypyruvic acid
NAD + 3-phospho-D-glyceric acid => NADH + Phosphohydroxypyruvic acid + hydron

## Pathways
glycine metabolism (PW002398); serine metabolism (PW002402); Glycine, serine and threonine metabolism (ec00260); Methane metabolism (ec00680)

## Metabolites
2-hydroxyglutaric acid; NAD; NADH; Oxoglutaric acid; 3-Phosphoglyceric acid; Phosphohydroxypyruvic acid; NAD(+); 3-phospho-D-glyceric acid; hydron

## Gene Ontology
Function: catalytic activity; binding; nucleotide binding; oxidoreductase activity; cofactor binding; oxidoreductase activity, acting on CH-OH group of donors; oxidoreductase activity, acting on the CH-OH group of donors, NAD or NADP as acceptor; NAD or NADH binding
Process: metabolic process

## References
PMID 9169870, PMID 14562106, PMID 17330950, PMID 18407956

Protein: D-3-phosphoglycerate dehydrogenase 2 (SER33, YIL074C, UniProt P40510); also called 3-PGDH 2